MNXR204247: reaction in the MetaNetX namespace

Reaction: PMF [side 1] + Arginyl-Arginyl-Metheonine [side 1] = PMF [side 2] + Arginyl-Arginyl-Metheonine [side 2]
Mass and charge balanced. Transport between compartments.
Compounds:
- PMF (MNXM01; mnx:PMF), H, charge 1, SMILES [H+]
- Arginyl-Arginyl-Metheonine (MNXM1560562; vmhM:argargmet), C17H37N9O4S, charge 2, SMILES [H]/N=C(/N)NCCCC(N=C(O)C([NH3+])CCCNC(N)=[NH2+])C(O)=NC(CCSC)C(=O)O

The same reaction in each source database:
- VMH ARGARGMETt: h [extracellular] + Arginyl-Arginyl-Metheonine [extracellular] => h [cytosol] + Arginyl-Arginyl-Metheonine [cytosol]
